Relations of Homo sapiens ROGDI in Comparative Toxicogenomics Database, through Pathway Commons
Gene-to-gene relations here were derived automatically, often by joining two papers through a shared chemical. They need not mean that one gene acts on the other.

ROGDI has its expression controlled by INS [PMID 28628672].
ROGDI is affected by 3-isobutyl-1-methyl-7H-xanthine [PMID 28628672]; all-trans-retinoic acid [PMID 33167477]; aristolochic acid A [PMID 33212167]; bisphenol A [PMID 28628672]; cisplatin [PMID 27392435]; cyclosporin A [PMID 20106945, 25562108, 27989131]; dexamethasone [PMID 28628672]; doxorubicin [PMID 29803840]; indometacin [PMID 28628672]; methylmercury chloride [PMID 28001369]; paracetamol [PMID 29067470, 33387578]; progesterone [PMID 18037150, 23018184]; sulforaphane [PMID 31838189]; sunitinib [PMID 31533062]; valproic acid [PMID 17292431, 23179753, 25192806, 25979313, 29154799].